alpha-D-Qui3NAc-(1->3)-alpha-D-Man-(1->3)-alpha-L-Fuc-(1->3)-alpha-D-GalNAc-PP-Und (cpd47228) in ModelSEED biochemistry

formula C83H136N2O25P2, charge -2, mass 1623.933; SMILES CC(=O)N[C@@H]1[C@@H](O)[C@@H](O[C@@H]2[C@H](O)[C@@H](O[C@H]3[C@H](O)[C@H](O[C@H]4[C@@H](O)[C@@H](CO)O[C@H](OP(=O)([O-])OP(=O)([O-])OC/C=C(/C)CC/C=C(/C)CC/C=C(/C)CC/C=C(/C)CC/C=C(/C)CC/C=C(/C)CC/C=C(/C)CC/C=C(/C)CC/C=C(\C)CC/C=C(\C)CCC=C(C)C)[C@@H]4NC(C)=O)O[C@@H](C)[C@H]3O)O[C@H](CO)[C@H]2O)O[C@H](C)[C@H]1O; InChIKey FBHOIKDVUQEQAE-WMNGSFMLSA-L

Synonyms: 3-acetamido-3-deoxy-alpha-D-quinovosaminyl-(1->3)-alpha-D-mannpyranose-(1->3)-N-acetyl-alpha-D-galactosaminyl-diphospho-ditrans,octacis-undecaprenol

MetaCyc CPD-23922

Formed in:
- H+ [outside] + alpha-D-Qui3NAc-(1->3)-alpha-D-Man-(1->3)-alpha-L-Fuc-(1->3)-alpha-D-GalNAc-PP-Und [inside] <=> H+ [inside] + alpha-D-Qui3NAc-(1->3)-alpha-D-Man-(1->3)-alpha-L-Fuc-(1->3)-alpha-D-GalNAc-PP-Und [outside] (rxn59305)
- dTDP-3-acetamido-3,6-dideoxy-alpha-D-glucopyranose + alpha-D-Man-(1->3)-alpha-L-Fuc-(1->3)-alpha-D-GalNAc-PP-Und <=> H+ + dTDP + alpha-D-Qui3NAc-(1->3)-alpha-D-Man-(1->3)-alpha-L-Fuc-(1->3)-alpha-D-GalNAc-PP-Und (rxn59770)
Consumed in:
- 2 alpha-D-Qui3NAc-(1->3)-alpha-D-Man-(1->3)-alpha-L-Fuc-(1->3)-alpha-D-GalNAc-PP-Und <=> H+ + Bactoprenyl diphosphate + Salmonella enterica serotype O:39 O antigen (rxn57186)